FREM2 (Homo sapiens): relations recorded in Comparative Toxicogenomics Database
This database curates links between chemicals and genes. Its gene-to-gene pairs are inferred by rule, often only because both genes are linked to the same chemical, so the cited papers may not show a direct effect.

FREM2 has its expression controlled by NOG [PMID 27188386]; TGFB1 [PMID 30165855].
FREM2 has its state changed by CXCL8 [PMID 25435355, 28238931]; HSPA1A [PMID 25435355, 31730894].
FREM2 is affected by 17beta-estradiol [PMID 20106945, 30165855, 31614463]; 2,3,7,8-tetrachlorodibenzodioxine [PMID 22903824]; 3-methylcholanthrene [PMID 20348232]; 4,4'-sulfonyldiphenol [PMID 31601247]; aflatoxin B1 [PMID 20106945, 31555880]; all-trans-retinoic acid [PMID 21934132]; benzo[a]pyrene [PMID 25435355, 27901495, 31555880, 32234424]; cadmium dichloride [PMID 25596134]; chloroacetaldehyde [PMID 25596134]; cidofovir anhydrous [PMID 25596134]; cisplatin [PMID 25596134]; clodronic acid [PMID 25596134]; cyclosporin A [PMID 20106945]; dioxygen [PMID 25596134]; dorsomorphin [PMID 27188386]; ethanol [PMID 30319688, 31059573]; methapyrilene [PMID 31555880]; methylmercury chloride [PMID 23179753, 27188386, 28001369]; mono(2-ethylhexyl) phthalate [PMID 36695872]; nickel atom [PMID 24768652, 25583101]; perfluorononanoic acid [PMID 32588087]; sunitinib [PMID 31533062]; trichostatin A [PMID 24935251, 26272509, 27188386]; valproic acid [PMID 19101580, 23179753, 24383497, 25192806, 25979313, 26272509 and 2 more]; zoledronic acid [PMID 25596134].
FREM2 is in a complex with AHR.